Organism: Arabidopsis thaliana
Source: PlantGSEA

Genes (201):
5PTASE13, ABCB1, ABCB19, ABCB4, ABIL3, ADF11, ADF8, AGP3, AMT1;1, AMT1;3, AMT1;5, ANNAT1, ANNAT2, ASN1, AT1G04700, AT1G05990, AT1G07795, AT1G09170, AT1G16260, AT1G18940, AT1G22570, AT1G30870, AT1G30990, AT1G33700, AT1G34510,
AT1G35330, AT1G48640, AT1G50890, AT1G52660, AT1G64820, AT1G65180, AT1G70450, AT1G71530, AT1G73860, AT2G01090, AT2G01540, AT2G02630, AT2G04680, AT2G05160, AT2G17590, AT2G18690, AT2G21850, AT2G28440, AT2G34910, AT2G37440, AT2G37670, AT2G39690, AT2G40010, AT2G41970, AT2G45750,
AT2G47540, AT2G48080, AT3G05170, AT3G07070, AT3G12540, AT3G15760, AT3G23190, AT3G46760, AT3G49960, AT3G54040, AT3G54580, AT4G14980, AT4G15390, AT4G16190, AT4G20480, AT4G22640, AT4G25160, AT4G25790, AT4G26770, AT4G27290, AT4G31250, AT4G33730, AT5G01610, AT5G04960, AT5G05400,
AT5G07080, AT5G15950, AT5G16900, AT5G19800, AT5G40510, AT5G40860, AT5G61350, AT5G61550, ATL15, ATMYC1, BAN, BPC2, BST1, CBL6, CDPK2, CNGC9, COW1, CPK19, CSLA14, CSLC12, CSLD2, CYCP4;2, CYP706A7, CYP710A4, DCP1,
DCP2, DL1C, EIR1, EP3, EXO70C1, EXO70C2, EXO70E1, EXO70H1, EXPA18, EXPA7, EXT10, EXT12, EXT13, FLA6, G3Pp2, GAT1_2.1, GATL10, GH9C1, GOS11, GRF11, GSTU28, GXM2, HA7, HRS1, IRE,
IRT2, LARP6a, LGT9, LOX1, LRL1, LRL3, LRX1, LRX2, MAP18, MC6, MCA1, MCA2, MES15, MOP10, MRH1, MRH2, MRH6, MYC2, NAP1;4, NET2D, NLP7, NPC3, PARP2, PCAP1, PERK13,
PID, PIN1, PIN3, PIN4, PIN7, PIP5K3, PLP8, PPa3, PRA1.G1, PRP1, PRP3, PUM18, RABA1b, RAP2.11, REN1, RHD6, RHS12, RHS13, RHS14, RHS16, RHS17, RHS18, RHS19, RHS6, RHS8,
ROH1, ROPGEF12, ROPGEF4, RSH2, RSH3, RSH4, RSL4, SCAMP4, SCN1, SDH1-2, SHV2, SHV3, SQP2, SULTR1;2, SYP123, TBL21, TET12, TPR14, UGT71C2, VPS34, WRKY6, XTH1, XTH12, XTH13, XTH14,
XTH26

Set: ROOT_HAIR_CELL
PO:0000256 root hair cell
Authors: TAIR workers
Collection: PO
